Neurodevelopmental disorder with or without hyperkinetic movements and seizures
KEGG disease H02865
Category: Nervous system disease

Neurodevelopmental disorder with or without hyperkinetic movements and seizures (NDHMSD/NDHMSR) is a severe neurodevelopmental condition inherited in either an autosomal dominant or autosomal recessive manner. This disorder is caused by mutations in the GRIN1 gene, which encodes the NMDA receptor subunit GluN1. The underlying disease mechanism appears to involve a loss of NMDA receptor function.

[Genes]
- GRIN1 (glutamate ionotropic receptor NMDA type subunit 1)

[Pathways]
- Glutamatergic synapse (hsa04724)
- Neuroactive ligand signaling (hsa04082)

[Networks]
- Calcium signaling (nt06528)
- Neuroactive ligand signaling (nt06544)

[Parent group]
- Neurodevelopmental disorder with glutamatergic synapse dysfunction

[Classification]
- Human diseases in ICD-11 classification > 06 Mental, behavioural or neurodevelopmental disorders > Neurodevelopmental disorders > 6A0Y  Other specified neurodevelopmental disorders
- Pathway-based classification of diseases > Signal transduction > nt06528  Calcium signaling
- Pathway-based classification of diseases > Cellular process > nt06544  Neuroactive ligand signaling

[Cross-references]
- ICD-11: 6A0Y
- OMIM: 614254 617820

[References]
- Lemke JR et al. Delineating the GRIN1 phenotypic spectrum: A distinct genetic NMDA receptor encephalopathy. Neurology 86:2171-8 (2016) doi:10.1212/WNL.0000000000002740
- Rossi M et al. Novel homozygous missense variant of GRIN1 in two sibs with intellectual disability and autistic features without epilepsy. Eur J Hum Genet 25:376-380 (2017) doi:10.1038/ejhg.2016.163
